Biosynthesis of Squalene in Zymomonas mobilis subsp. mobilis ZM4

Organism: Zymomonas mobilis subsp. mobilis ZM4 (NCBI taxon 264203)
Biosynthetic class: terpene, Triterpene (precursor FPP; synthases or cyclases ZMO0869, ZMO0870, ZMO0871)
Locus: AE008692.2, positions 877808-880817. Evidence linking the locus to the compound: Heterologous expression [doi:10.1021/acscentsci.5b00115]; Enzymatic assays [doi:10.1021/acscentsci.5b00115]
Annotation: completeness complete, quality questionable.

Compounds
Squalene: C30H50, 410.7000 Da; SMILES CC(=CCC/C(=C/CC/C(=C/CC/C=C(/CC/C=C(/CCC=C(C)C)\C)\C)/C)/C)C; structure evidence: Mass spectrometry [doi:10.1021/acscentsci.5b00115]; database ids pubchem:638072

Annotated genes
hpnC (AAV89493.1): squalene synthase HpnC
hpnD (AAV89494.1): presqualene diphosphate synthase HpnD
hpnE (AAV89495.1): hydroxysqualene dehydroxylase HpnE

Enzyme order: hpnD->hpnC->hpnE => Squalene (CC(=CCC/C(=C/CC/C(=C/CC/C=C(/CC/C=C(/CCC=C(C)C)\C)\C)/C)/C)C) [doi:10.1021/acscentsci.5b00115]

References: doi:10.1021/acscentsci.5b00115